EC 1.11.1.13: manganese peroxidase (BRENDA) (part 5 of 10)
Reaction: 2 Mn(II) + 2 H+ + H2O2 = 2 Mn(III) + 2 H2O
Application in Gelatoporia subvermispora: degradation (biomimmetic decrosslinking with enzyme or metal complex-catalyzed reactions will enable the development of new devulcanizing strategies for the safe disposal and recycling of waste vulcanized rubber products) [Sato 2009]; biofuel production (microbial MnPs can convert lignin into biomass so that the sugar can be converted into biofuels) [Chowdhary 2019]; environmental protection (manganese peroxidases have a potential for degradation of many xenobiotic compounds and produce polymeric products formulated them into valuable tools for bioremediation purposes) [Chowdhary 2019]; maganese peroxidase (MnP) has a great application potential and ample opportunities in diverse area, such as alcohol, pulp and paper, biofuel, agriculture, cosmetic, textile, and food industries, detailed overview [Chowdhary 2019]
Names used in Gelatoporia subvermispora: manganese peroxidase [Sato 2009]; MnP [Sato 2009, Chowdhary 2019]; manganese-dependent peroxidase [Alvarez 2009]; MnP6 [Fernandez-Fueyo 2014]; CmMnP [Lin 2018]; extralong PMnP [Lin 2018]; long PMnP [Lin 2018]; MnP10 (gene name, UniProt) [Lin 2018]; MnP117436 [Lin 2018]; MnP12 (gene name, UniProt) [Lin 2018]; MnP157986 [Lin 2018]; MnP2 (gene name, UniProt) [Lin 2018]; MnP50297 [Lin 2018]; Mn2+:H2O2 oxidoreductase [Chowdhary 2019]

Protein in Lentinula edodes: studied in [Popp 1991, Hofrichter 2002, Silva 2008]; syn. Lentinus edodes, heterodikaryon strain 861; white rot basidomycete, produces edible shiitake mushroom [Forrester 1990]; white rot basidomycete, produces edible shiitake mushroom; dikaryotic strain TMI 800, protein complex containing MnP, laccase and beta-glucosidase activities [Makkar 2001]; mnp2 (B5U990) [Sakamoto 2009]
Natural substrates and products in Lentinula edodes: Mn2+ + H+ + H2O2 -> Mn3+ + H2O (involved in lignin-degradation) [Popp 1991, Hofrichter 2002]; Mn2+ + H+ + H2O2 -> Mn3+ + H2O [Silva 2008, Sakamoto 2009]
Substrates and products in Lentinula edodes: Mn2+ + H+ + H2O2 -> Mn3+ + H2O (product: Mn3+ oxidizes vanillylacetone) [Popp 1991, Forrester 1990]; enzyme oxidizes non-phenolic lignin-related compounds, including veratryl alcohol [Popp 1991]; Mn2+ + H+ + H2O2 -> Mn3+ + H2O (product: chelating organic acids facilitate the dissociation of Mn3+ from enzyme) [Forrester 1990]; Mn2+ + H+ + H2O2 -> Mn3+ + H2O (product: Mn3+ oxidizes phenolic lignin model compounds) [Forrester 1990]; Mn2+ + H+ + H2O2 -> Mn3+ + H2O (product: chelation of Mn3+ by organic acids stabilizes Mn3+ at a high redox potential) [Forrester 1990]; enzyme is able to oxidatively depolymerize both dimeric lignin-model compounds and milled spruce-wood lignin [Forrester 1990]; enzyme oxidizes 2,2-azino-di-3-ethylbenzothiazoline-6-sulfonate [Forrester 1990, Makkar 2001]; enzyme oxidizes veratryl alcohol and o-tolidine [Forrester 1990]; in presence of H2O2 and Mn2+ the enzyme oxidizes lignin and lignin-model compounds [Forrester 1990]; Mn2+ + H+ + H2O2 -> Mn3+ + H2O [Makkar 2001, Hofrichter 2002]; protein complex containing MnP, laccase and beta-glucosidase [Makkar 2001]; no activity with veratryl alcohol [Makkar 2001]; enzyme oxidizes 3,3,5,5-tetramethylbenzidine [Makkar 2001]; MnP oxidizes phenolic and nonphenolic aromatic compounds, e.g. phenol red and veratryl alcohol [Hofrichter 2002]; phenol red -> ? (activity assay) [Silva 2008]; Mn2+ + guaiacol + H2O2 -> ? (activity assay) [Sakamoto 2009]
Cofactors in Lentinula edodes: heme (heme-iron protein) [Forrester 1990]; heme (one iron protoporphyrin IX prosthetic group per enzyme molecule) [Forrester 1990]; heme [Hofrichter 2002]
Metals and ions in Lentinula edodes: Manganese [Silva 2008, Sakamoto 2009]
Activators (+) in Lentinula edodes: H2O2 (H2O2-dependent) [Popp 1991, Forrester 1990, Makkar 2001]; diphosphate (stimulates by chelating and stabilizing Mn3+) [Forrester 1990]; dithiothreitol (greatly enhances the oxidation of verartryl alcohol, lignin-model compounds and lignin) [Forrester 1990]; glutathione (greatly enhances the oxidation of verartryl alcohol, lignin-model compounds and lignin) [Forrester 1990]; L-malate (activates by chelating and stabilizing Mn3+) [Forrester 1990]; L-Tartrate (stimulates by chelating and stabilizing Mn3+) [Forrester 1990]; malonate (stimulates by chelating and stabilizing Mn3+) [Forrester 1990]; methylmalonate (stimulates by chelating and stabilizing Mn3+) [Forrester 1990]; no Mn3+ chelators and activators: acetate, propionate, citrate, D-malate, ethylene glycol [Forrester 1990]; succinate is no Mn3+ chelator and activator [Forrester 1990]; oxalate (activates by chelating and stabilizing Mn3+) [Forrester 1990]; oxaloacetate (stimulates by chelating and stabilizing Mn3+) [Forrester 1990]
Inhibitors (-) in Lentinula edodes: not inhibited by 0.1 mM Cu2+, Co2+ or salicylic acid; not inhibited by salicylic acid [Forrester 1990]
Specific activity in Lentinula edodes: 660 µmol/min/mg (o-toluidine as substrate for Mn3+-oxidation) [Forrester 1990]; 66.6, 1 unit: oxidation of 3,3,5,5-tetramethylbenzidine so that the change in A650 is 0.01 per min [Makkar 2001]; 10.2 µmol/min/mg (oxidation of 2,2-azino-di-3-ethylbenzothiazoline-6-sulfonate in presence of Mn2+ and H2O2) [Makkar 2001]; 0.01 µmol/min/mg (specific MnP activity recovered from solid-state culture after 1h and 10°C, U/mg of fugal biomass, pH 6.0) [Silva 2008]; 0.01 µmol/min/mg (specific MnP activity recovered from solid-state culture after 1h and 25°C, U/mg of fugal biomass, pH 6.0) [Silva 2008]; 0.04 µmol/min/mg (effect of dialysis on MnP recovered from solid-state culture at 10°C, dialyzed extract, extraction conducted for 3h at 100 rpm, U/mg of fugal biomass, pH 4.0) [Silva 2008]; 0.1 µmol/min/mg (specific MnP activity recovered from solid-state culture after 3h and 10°C, U/mg of fugal biomass, pH 6.0) [Silva 2008]; 0.12 µmol/min/mg (specific MnP activity recovered from solid-state culture after 3h and 25°C, U/mg of fugal biomass, pH 6.0) [Silva 2008]; 0.16 µmol/min/mg (effect of dialysis on MnP recovered from solid-state culture at 10°C, dialyzed extract, extraction conducted for 1h without agitation, U/mg of fugal biomass, pH 5.0) [Silva 2008]; 0.2 µmol/min/mg (specific MnP activity recovered from solid-state culture after 1h and 25°C, U/mg of fugal biomass, pH 4.0) [Silva 2008]; 0.21 µmol/min/mg (effect of dialysis on MnP recovered from solid-state culture at 10°C, dialyzed extract, extraction conducted for 3h at 100 rpm, U/mg of fugal biomass, pH 5.0) [Silva 2008]; 0.27 µmol/min/mg (effect of dialysis on MnP recovered from solid-state culture at 10°C, dialyzed extract, extraction conducted for 1h without agitation, U/mg of fugal biomass, pH 4.0) [Silva 2008]; 0.31 µmol/min/mg (effect of dialysis on MnP recovered from solid-state culture at 10°C, crude extract, extraction conducted for 3h at 100 rpm, U/mg of fugal biomass, pH 4.0) [Silva 2008]; 0.31 µmol/min/mg (specific MnP activity recovered from solid-state culture after 3h and 10°C, U/mg of fugal biomass, pH 4.0) [Silva 2008]; 0.35 µmol/min/mg (effect of dialysis on MnP recovered from solid-state culture at 10°C, crude extract, extraction conducted for 1h without agitation, U/mg of fugal biomass, pH 4.0) [Silva 2008]; 0.35 µmol/min/mg (effect of dialysis on MnP recovered from solid-state culture at 10°C, crude extract, extraction conducted for 1h without agitation, U/mg of fugal biomass, pH 5.0) [Silva 2008]
Specific activity in Lentinula edodes: 0.35 µmol/min/mg (specific MnP activity recovered from solid-state culture after 1h and 10°C, U/mg of fugal biomass, pH 4.0) [Silva 2008]; 0.35 µmol/min/mg (specific MnP activity recovered from solid-state culture after 1h and 10°C, U/mg of fugal biomass, pH 5.0) [Silva 2008]; 0.41 µmol/min/mg (effect of dialysis on MnP recovered from solid-state culture at 10°C, crude extract, extraction conducted for 3h at 100 rpm, U/mg of fugal biomass, pH 5.0) [Silva 2008]; 0.41 µmol/min/mg (specific MnP activity recovered from solid-state culture after 3h and 10°C, U/mg of fugal biomass, pH 5.0) [Silva 2008]; 0.45 µmol/min/mg (specific MnP activity recovered from solid-state culture after 1h and 25°C, U/mg of fugal biomass, pH 5.0) [Silva 2008]; 0.48 µmol/min/mg (specific MnP activity recovered from solid-state culture after 3h and 25°C, U/mg of fugal biomass, pH 4.0) [Silva 2008]; 0.7 µmol/min/mg (specific MnP activity recovered from solid-state culture after 3h and 25°C, U/mg of fugal biomass, pH 5.0) [Silva 2008]
Localisation in Lentinula edodes: extracellular [Popp 1991, Forrester 1990, Makkar 2001, Hofrichter 2002]; extracellular (secreted into the medium) [Sakamoto 2009]
Subunits in Lentinula edodes: x * 44600, SDS-PAGE [Forrester 1990]; monomer [Sakamoto 2009]
Molecular weight in Lentinula edodes: 44600 Da (x * 44600, SDS-PAGE) [Forrester 1990]; 44600-59000 Da (MnPs from different strains) [Makkar 2001]; 660000 Da (protein complex containing MnP, laccase and beta-glucosidase, gel filtration) [Makkar 2001]; 49000 Da [Hofrichter 2002]; 37000 Da (theoretical) [Sakamoto 2009]; 44800 Da (determined by SDS-PAGE) [Sakamoto 2009]; 48000 Da (determined by gel filtration) [Sakamoto 2009]
pH optimum in Lentinula edodes: pI: 3.2 [Forrester 1990]; 3.5-5.5 [Forrester 1990]; 5 [Makkar 2001, Silva 2008]; 4 (activity assay) [Sakamoto 2009]
pH range in Lentinula edodes: MnP is active in a broad pH-range [Makkar 2001]; 4-6 [Silva 2008]
Temperature optimum in Lentinula edodes: 40 °C (assay at) [Forrester 1990]; 37 °C (assay at) [Makkar 2001]; 25 °C [Silva 2008]; 30 °C (activity assay) [Sakamoto 2009]
Temperature range in Lentinula edodes: 20-65 °C (progressive enhancement of activity from 20°C to 65°C) [Forrester 1990]
pI in Lentinula edodes: 3.98 (theoretical) [Sakamoto 2009]
Thermal stability in Lentinula edodes: 100 °C (complete inactivation after boiling for 5 min) [Forrester 1990]
Cloning in Lentinula edodes: lemnp2 is cloned by 3'-RACE using cDNA that is synthesized from mycelial RNA [Sakamoto 2009]
Purification in Lentinula edodes: MnP1: 19fold purification [Forrester 1990]; purification of a protein complex containing MnP, laccase and beta-glucosidase activities [Makkar 2001]; enzymes are extracted with 50 mM citrate-phosphate buffer at pH 4.0, 5.0 and 6.0 at 10°C and 25°C [Silva 2008]; using a Toyopearl Butyl-650M, a Toyopearl DEAE-650 and a Superdex 75 HR 10/30 column [Sakamoto 2009]
Application in Lentinula edodes: environmental protection (key enzyme for degradation of environmentally persistent xenobiotics such as pentachlorophenol and dioxins) [Makkar 2001]; degradation (lingnin-degrading enzymes possess oxidative activity against phenolic compoundss, which can be used for bioremediation, biobleaching, and biofuel production) [Sakamoto 2009]
Names used in Lentinula edodes: manganese peroxidase [Silva 2008, Sakamoto 2009]; MnP [Silva 2008, Sakamoto 2009]; LeMnP2 [Sakamoto 2009]

Protein in Dichomitus squalens: white rot fungus [Youngs 2001]; white rot fungus; 2 isoenzymes: MnP1 and MnP2, syn. Polyporus anceps [Perie 1996]; studied in [Hofrichter 2002, Susla 2008]
Natural substrates and products in Dichomitus squalens: Mn2+ + H+ + H2O2 -> Mn3+ + H2O (involved in lignin-degradation) [Perie 1996, Hofrichter 2002]; Mn2+ + H+ + H2O2 -> Mn3+ + H2O [Susla 2008]
Substrates and products in Dichomitus squalens: Mn2+ + H+ + H2O2 -> Mn3+ + H2O [Youngs 2001, Hofrichter 2002]; Mn2+ + H+ + H2O2 -> Mn3+ + H2O (specifically oxidizes Mn2+; product: alpha-hydroxy acids, e.g. lactate, facilitate the dissociation of Mn3+ from enzyme) [Perie 1996]; Mn2+ + H+ + H2O2 -> Mn3+ + H2O (specifically oxidizes Mn2+; product: dicarboxylic acids facilitate the dissociation of Mn3+ from enzyme) [Perie 1996]; Mn2+ + H+ + H2O2 -> Mn3+ + H2O (specifically oxidizes Mn2+; product: Mn3+ oxidizes o-phenylenediamine and p-anisidine) [Perie 1996]; Mn2+ + H+ + H2O2 -> Mn3+ + H2O (specifically oxidizes Mn2+; product: Mn3+ oxidizes o-dianisidine) [Perie 1996]; Mn2+ + H+ + H2O2 -> Mn3+ + H2O (specifically oxidizes Mn2+; product: Mn3+ oxidizes amines) [Perie 1996]; Mn2+ + H+ + H2O2 -> Mn3+ + H2O (specifically oxidizes Mn2+; product: Mn3+ oxidizes a variety of phenols) [Perie 1996]; Mn2+ + H+ + H2O2 -> Mn3+ + H2O (specifically oxidizes Mn2+; product: Mn3+ oxidizes guaiacol) [Perie 1996]; Mn2+ + H+ + H2O2 -> Mn3+ + H2O (single Mn2+ binding site in the vicinity of the heme; product: alpha-hydroxy acids, e.g. lactate, facilitate the dissociation of Mn3+ from enzyme) [Perie 1996]; Mn2+ + H+ + H2O2 -> Mn3+ + H2O (single Mn2+ binding site in the vicinity of the heme; product: dicarboxylic acids facilitate the dissociation of Mn3+ from enzyme) [Perie 1996]; Mn2+ + H+ + H2O2 -> Mn3+ + H2O (single Mn2+ binding site in the vicinity of the heme; product: Mn3+ oxidizes o-phenylenediamine and p-anisidine) [Perie 1996]; Mn2+ + H+ + H2O2 -> Mn3+ + H2O (single Mn2+ binding site in the vicinity of the heme; product: Mn3+ oxidizes o-dianisidine) [Perie 1996]; Mn2+ + H+ + H2O2 -> Mn3+ + H2O (single Mn2+ binding site in the vicinity of the heme; product: Mn3+ oxidizes amines) [Perie 1996]; Mn2+ + H+ + H2O2 -> Mn3+ + H2O (single Mn2+ binding site in the vicinity of the heme; product: Mn3+ oxidizes a variety of phenols) [Perie 1996]; Mn2+ + H+ + H2O2 -> Mn3+ + H2O (single Mn2+ binding site in the vicinity of the heme; product: Mn3+ oxidizes guaiacol) [Perie 1996]; Mn2+ + H+ + H2O2 -> Mn3+ + H2O (oxidizes Mn2+ to Mn3+ in the presence of organic acid chelators; product: alpha-hydroxy acids, e.g. lactate, facilitate the dissociation of Mn3+ from enzyme) [Perie 1996]; Mn2+ + H+ + H2O2 -> Mn3+ + H2O (oxidizes Mn2+ to Mn3+ in the presence of organic acid chelators; product: dicarboxylic acids facilitate the dissociation of Mn3+ from enzyme) [Perie 1996]; Mn2+ + H+ + H2O2 -> Mn3+ + H2O (oxidizes Mn2+ to Mn3+ in the presence of organic acid chelators; product: Mn3+ oxidizes o-phenylenediamine and p-anisidine) [Perie 1996]
Substrates and products in Dichomitus squalens: Mn2+ + H+ + H2O2 -> Mn3+ + H2O (oxidizes Mn2+ to Mn3+ in the presence of organic acid chelators; product: Mn3+ oxidizes o-dianisidine) [Perie 1996]; Mn2+ + H+ + H2O2 -> Mn3+ + H2O (oxidizes Mn2+ to Mn3+ in the presence of organic acid chelators; product: Mn3+ oxidizes amines) [Perie 1996]; Mn2+ + H+ + H2O2 -> Mn3+ + H2O (oxidizes Mn2+ to Mn3+ in the presence of organic acid chelators; product: Mn3+ oxidizes a variety of phenols) [Perie 1996]; Mn2+ + H+ + H2O2 -> Mn3+ + H2O (oxidizes Mn2+ to Mn3+ in the presence of organic acid chelators; product: Mn3+ oxidizes guaiacol) [Perie 1996]; no oxidation of Co2+ [Perie 1996]; enzyme oxidizes a variety of organic compounds in presence, but not in absence of Mn2+ [Perie 1996]; catalytic cycle with oxidized intermediates MnP compound I and II [Perie 1996]; no activity with veratryl alcohol [Perie 1996]; no oxidation of Fe2+, Cu2+, Zn2+ [Perie 1996]; no other metal can substitute Mn2+ [Perie 1996]; enzyme oxidizes 2,6-dimethoxyphenol [Perie 1996]; no oxidation of Ni2+ [Perie 1996]; 2,6-dimethoxyphenol + H2O2 -> ? [Susla 2008]; dye decolorization [Susla 2008]
Cofactors in Dichomitus squalens: heme (enzyme contains a pentacoordinated, essentially high-spin ferric heme) [Perie 1996]; heme (one iron protoporphyrin IX prosthetic group per enzyme molecule) [Perie 1996]; heme [Hofrichter 2002]
Metals and ions in Dichomitus squalens: expression of MnP isoenzymes is dependent on the presence of Mn, expression rather than enzymatic activity is regulated by Mn [Perie 1996]; Manganese [Susla 2008]
Activators (+) in Dichomitus squalens: alpha-hydroxy acid (activates by chelating and stabilizing Mn3+ rather than activating the enzyme) [Perie 1996]; citrate (activates, chelates and stabilizes Mn3+) [Perie 1996]; gluconate (activates, chelates and stabilizes Mn3+) [Perie 1996]; glycolate (activates, chelates and stabilizes Mn3+) [Perie 1996]; H2O2 (H2O2-dependent) [Perie 1996]; L-malate (activates by chelating and stabilizing Mn3+) [Perie 1996]; L-Tartrate (stimulates by chelating and stabilizing Mn3+) [Perie 1996]; Lactate (activates, chelates and stabilizes Mn3+) [Perie 1996]; Maleate (slightly activates, chelates and stabilizes Mn3+) [Perie 1996]; malonate (stimulates by chelating and stabilizing Mn3+) [Perie 1996]; acetate is not an effective chelator [Perie 1996]; oxalate (activates by chelating and stabilizing Mn3+) [Perie 1996]; phenylacetate (activates, chelates and stabilizes Mn3+) [Perie 1996]; phosphate (activates, chelates and stabilizes Mn3+) [Perie 1996]; succinate (slightly activates, chelates Mn3+) [Perie 1996]
KM in Dichomitus squalens: 0.025 mM for Mn2+ (MnP2) [Perie 1996]; 0.039 mM for Mn2+ (MnP1) [Perie 1996]; for 2,6-dimethoxyphenol (apparent Km, 216 microM/l, chromatographic MnP form 2) [Susla 2008]; for Mn2+ (apparent Km, 24 microM/l, chromatographic MnP form 1) [Susla 2008]; for 2,6-dimethoxyphenol (apparent Km, 417 microM/l, chromatographic MnP form 1) [Susla 2008]; for Mn2+ (apparent Km, 44 microM/l, chromatographic MnP form 2) [Susla 2008]; for Mn2+ (apparent Km, 47 microM/l, chromatographic MnP form 3) [Susla 2008]; for 2,6-dimethoxyphenol (apparent Km, 516 microM/l, chromatographic MnP form 3) [Susla 2008]
Specific activity in Dichomitus squalens: 174 µmol/min/mg (MnP1) [Perie 1996]; 184 µmol/min/mg (MnP2) [Perie 1996]; 185 µmol/min/mg (purification step crude medium) [Susla 2008]; 733 µmol/min/mg (purification step DEAE Sepharose) [Susla 2008]; 870 µmol/min/mg (purification step Mono Q1) [Susla 2008]; 1230 µmol/min/mg (purification step CIM QA disk 3, chromatographic MnP form 3, CIM3) [Susla 2008]; 2250 µmol/min/mg (purification step Mono Q2) [Susla 2008]; 2480 µmol/min/mg (purification step CIM QA disk 1, chromatographic MnP form 1, CIM1) [Susla 2008]; 3430 µmol/min/mg (purification step CIM QA disk 2, chromatographic MnP form 2, CIM2) [Susla 2008]
Localisation in Dichomitus squalens: extracellular [Perie 1996, Hofrichter 2002]
Post-translational modification in Dichomitus squalens: glycoprotein (neutral carbohydrate content: MnP1: 8.5%, MnP2: 10.3%) [Perie 1996]; glycoprotein [Hofrichter 2002]
Subunits in Dichomitus squalens: monomer (1 * 48000, MnP1, 1 * 48900, MnP2, SDS-PAGE) [Perie 1996]
Molecular weight in Dichomitus squalens: 48000 Da (MnP1 and MnP2, gel filtration) [Perie 1996]; 48900 Da (1 * 48000, MnP1, 1 * 48900, MnP2, SDS-PAGE) [Perie 1996]; 48000-49000 Da [Hofrichter 2002]; 50000 Da (determined by SDS-PAGE, chromatographic MnP form 1, 2 and 3) [Susla 2008]
pH optimum in Dichomitus squalens: MnP1: pI 4.1, MnP2: pI 3.9 [Perie 1996]; 4.5 (MnP1 in 50 mM malonate) [Perie 1996]; 5 (MnP2 in 50 mM malonate) [Perie 1996]; 4 (pH optimum for Mn2+ oxidation, chromatographic MnP form 1, 2 and 3) [Susla 2008]
Temperature optimum in Dichomitus squalens: assay at room temperature [Perie 1996]
pI in Dichomitus squalens: 3.5 (chromatographic MnP form 1 and 2) [Susla 2008]
Thermal stability in Dichomitus squalens: 55 °C (more thermostable than MnP from Phanerochaete chrysosporium with half-lives 15-40fold longer at 55°C, Mn2+, Cd2+ and Zn2+ enhances thermostability) [Youngs 2001]
Cloning in Dichomitus squalens: expression of mnp2 gene encoding MnP in Phanerochaete chrysosporium [Youngs 2001]; MnP1 and MnP2 are encoded by different genes [Perie 1996]
Purification in Dichomitus squalens: purification of recombinant MnP, expressed in Phanerochaete chrysosporium [Youngs 2001]; 148fold purification of MnP1 and 157fold purification of MnP2 [Perie 1996]; extract is loaded onto a HiPREP26/10 desalting column followd by chromatography on a DEAE-Sepharose and a MonoQ HR5/5 column, finally the active fractions are applied to CIM QA Disks [Susla 2008]
Names used in Dichomitus squalens: manganese-dependent peroxidase [Susla 2008]; MnP [Susla 2008]

Protein in Moniliophthora roreri: Moror_3885 (V2XS39) [Bronikowski 2018]
Natural substrates and products in Moniliophthora roreri: 2 Mn(II) + 2 H+ + H2O2 -> 2 Mn(III) + 2 H2O [Bronikowski 2018]
Substrates and products in Moniliophthora roreri: 2,2'-azino-bis(3-ethylbenzothiazoline-6-sulfonic acid) + 2 H+ + H2O2 -> oxidized 2,2'-azino-bis(3-ethylbenzothiazoline-6-sulfonic acid) + 2 H2O (substrate of A172W variants mutant enzymes) [Bronikowski 2018]; 2,6-dimethoxyphenol + 2 H+ + H2O2 -> oxidized 2,6-dimethoxyphenol + 2 H2O (substrate of A172W variants mutant enzymes, very low activity with the wild-type enzyme) [Bronikowski 2018]; alizarin red S + H2O2 -> ? + 2 H2O (substrate of A172W variants mutant enzymes, poor activity with the wild-type enzyme) [Bronikowski 2018]; crystal violet + H2O2 -> ? + 2 H2O (substrate of wild-type and A172W variants mutant enzymes) [Bronikowski 2018]; guaiacylglycerol-beta-guaiacyl ether + H2O2 -> ? + 2 H2O (substrate of A172W variants mutant enzymes) [Bronikowski 2018]; indigo carmine + H2O2 -> ? + 2 H2O (substrate of wild-type and A172W variants mutant enzymes) [Bronikowski 2018]; methyl orange + H2O2 -> ? + 2 H2O (substrate of wild-type and A172W variants mutant enzymes) [Bronikowski 2018]; the phenolic and non-phenolic lignin dimers guaiacylglycerol-beta-guaiacyl ether (Ge) and veratrylglycerol-beta-guaiacyl ether (Ve) are tested as substrates at pH 3.0-5.0. The phenolic lignin dimer Ge is barely oxidized by the wild-type enzyme (2% conversion), but after introduction of the A172W mutation around 33% can be degraded at pH 3.0 and pH 4.0, and around 15% at pH 5.0. All additional mutations (except for A269R) further increased the activity towards guaiacylglycerol-beta-guaiacyl ether at pH 3.0 and pH 4.0, with the A172W K168V mutant showing the highest conversion of up to 56% at pH 3.0. The more recalcitrant non-phenolic lignin dimer veratrylglycerol-beta-guaiacyl ether is oxidized only by the mutants, but not by the wild-type enzyme. The activity of the mutants is more similar to the substrate specificity of EC 1.11.1.14. The wild-type enzyme and the mutants are active with dyes: crystal violet, methyl orange, alizarin red S, indigo carmine, and remazol brilliant blue R, except for the poor activity of the wild-type enzyme with alizarin red S, overview. The mutants show similar tendencies, decolorization at pH 3.0 is stronger than that with wild-type enzyme. The wild-type MrMnP1 is able to convert ABTS, 2,6-DMP, and Mn2+, but not high-redox-potential substrates, such as Reactive Black 5 or veratryl alcohol [Bronikowski 2018]; Reactive Black 5 + 2 H+ + H2O2 -> oxidized Reactive Black 5 + 2 H2O (dye decolorization, substrate of A172W variants mutant enzymes) [Bronikowski 2018]
Substrates and products in Moniliophthora roreri: remazol brilliant blue R + H2O2 -> ? + 2 H2O (substrate of wild-type and A172W variants mutant enzymes) [Bronikowski 2018]; veratryl alcohol + H2O2 -> 3,4-dimethoxybenzoic acid + 2 H2O (substrate of A172W variants mutant enzymes) [Bronikowski 2018]; veratrylglycerol-beta-guaiacyl ether + H2O2 -> ? + 2 H2O (substrate of A172W variants mutant enzymes) [Bronikowski 2018]
Cofactors in Moniliophthora roreri: heme b (the enzyme binds 1 heme b (iron(II)-protoporphyrin IX) group per subunit) [Bronikowski 2018]
Metals and ions in Moniliophthora roreri: Ca2+ (the enzyme binds 2 calcium ions per subunit, required, activates) [Bronikowski 2018]
Inhibitors (-) in Moniliophthora roreri: Mn2+ (competitive inhibition) [Bronikowski 2018]
KM in Moniliophthora roreri: Michaelis-Menten kinetics [Bronikowski 2018]; 0.0003 mM for veratryl alcohol (pH 7.0, 30°C, mutant A172W) [Bronikowski 2018]; 0.0003 mM for veratryl alcohol (pH 7.0, 30°C, mutant A172W/A269R) [Bronikowski 2018]; 0.0004 mM for Reactive Black 5 (pH 7.0, 30°C, mutant A172W) [Bronikowski 2018]; 0.0004 mM for Reactive Black 5 (pH 7.0, 30°C, mutant A172W/F259M) [Bronikowski 2018]; 0.0005 mM for Reactive Black 5 (pH 7.0, 30°C, mutant A172W/A269R) [Bronikowski 2018]; 0.0005 mM for Reactive Black 5 (pH 7.0, 30°C, mutant A172W/A273T) [Bronikowski 2018]; 0.0005 mM for Reactive Black 5 (pH 7.0, 30°C, mutant A172W/K168V) [Bronikowski 2018]; 0.0006 mM for veratryl alcohol (pH 7.0, 30°C, mutant A172W/I171V) [Bronikowski 2018]; 0.0007 mM for Reactive Black 5 (pH 7.0, 30°C, mutant A172W/I171V) [Bronikowski 2018]; 0.001 mM for veratryl alcohol (pH 7.0, 30°C, mutant A172W/F259M) [Bronikowski 2018]; 0.001 mM for veratryl alcohol (pH 7.0, 30°C, mutant A172W/K168V) [Bronikowski 2018]; 0.0011 mM for veratryl alcohol (pH 7.0, 30°C, mutant A172W/A273T) [Bronikowski 2018]; 0.0104 mM for 2,6-dimethoxyphenol (pH 7.0, 30°C, mutant A172W/A273T) [Bronikowski 2018]; 0.0116 mM for 2,6-dimethoxyphenol (pH 7.0, 30°C, mutant A172W/A269R) [Bronikowski 2018]; 0.0144 mM for 2,6-dimethoxyphenol (pH 7.0, 30°C, mutant A172W/F259M) [Bronikowski 2018]; 0.0163 mM for 2,6-dimethoxyphenol (pH 7.0, 30°C, mutant A172W/K168V) [Bronikowski 2018]; 0.0373 mM for 2,6-dimethoxyphenol (pH 7.0, 30°C, mutant A172W/I171V) [Bronikowski 2018]; 0.0528 mM for 2,6-dimethoxyphenol (pH 7.0, 30°C, mutant A172W) [Bronikowski 2018]
kcat in Moniliophthora roreri: 0.3 s-1 for veratryl alcohol (pH 7.0, 30°C, mutant A172W) [Bronikowski 2018]; 0.3 s-1 for veratryl alcohol (pH 7.0, 30°C, mutant A172W/A269R) [Bronikowski 2018]; 0.4 s-1 for 2,6-dimethoxyphenol (pH 7.0, 30°C, mutant A172W/A269R) [Bronikowski 2018]; 0.5 s-1 for 2,6-dimethoxyphenol (pH 7.0, 30°C, mutant A172W) [Bronikowski 2018]; 0.7 s-1 for 2,6-dimethoxyphenol (pH 7.0, 30°C, mutant A172W/A273T) [Bronikowski 2018]; 0.7 s-1 for veratryl alcohol (pH 7.0, 30°C, mutant A172W/I171V) [Bronikowski 2018]; 0.8 s-1 for 2,6-dimethoxyphenol (pH 7.0, 30°C, mutant A172W/F259M) [Bronikowski 2018]; 1 s-1 for 2,6-dimethoxyphenol (pH 7.0, 30°C, mutant A172W/K168V) [Bronikowski 2018]; 1.1 s-1 for veratryl alcohol (pH 7.0, 30°C, mutant A172W/A273T) [Bronikowski 2018]; 1.1 s-1 for veratryl alcohol (pH 7.0, 30°C, mutant A172W/F259M) [Bronikowski 2018]; 1.1 s-1 for 2,6-dimethoxyphenol (pH 7.0, 30°C, mutant A172W/I171V) [Bronikowski 2018]; 1.3 s-1 for veratryl alcohol (pH 7.0, 30°C, mutant A172W/K168V) [Bronikowski 2018]; 7.9 s-1 for Reactive Black 5 (pH 7.0, 30°C, mutant A172W/A269R) [Bronikowski 2018]; 8.6 s-1 for Reactive Black 5 (pH 7.0, 30°C, mutant A172W) [Bronikowski 2018]; 12.1 s-1 for Reactive Black 5 (pH 7.0, 30°C, mutant A172W/F259M) [Bronikowski 2018]; 13.4 s-1 for Reactive Black 5 (pH 7.0, 30°C, mutant A172W/I171V) [Bronikowski 2018]; 16 s-1 for Reactive Black 5 (pH 7.0, 30°C, mutant A172W/A273T) [Bronikowski 2018]; 16.7 s-1 for Reactive Black 5 (pH 7.0, 30°C, mutant A172W/K168V) [Bronikowski 2018]
kcat/KM in Moniliophthora roreri: 9.5 mM-1 s-1 for 2,6-dimethoxyphenol (pH 7.0, 30°C, mutant A172W) [Bronikowski 2018]; 29.5 mM-1 s-1 for 2,6-dimethoxyphenol (pH 7.0, 30°C, mutant A172W/I171V) [Bronikowski 2018]; 34.5 mM-1 s-1 for 2,6-dimethoxyphenol (pH 7.0, 30°C, mutant A172W/A269R) [Bronikowski 2018]; 55.6 mM-1 s-1 for 2,6-dimethoxyphenol (pH 7.0, 30°C, mutant A172W/F259M) [Bronikowski 2018]; 61.4 mM-1 s-1 for 2,6-dimethoxyphenol (pH 7.0, 30°C, mutant A172W/K168V) [Bronikowski 2018]; 67.3 mM-1 s-1 for 2,6-dimethoxyphenol (pH 7.0, 30°C, mutant A172W/A273T) [Bronikowski 2018]; 116.7 mM-1 s-1 for veratryl alcohol (pH 7.0, 30°C, mutant A172W/I171V) [Bronikowski 2018]; 1000 mM-1 s-1 for veratryl alcohol (pH 7.0, 30°C, mutant A172W) [Bronikowski 2018]; 1000 mM-1 s-1 for veratryl alcohol (pH 7.0, 30°C, mutant A172W/A269R) [Bronikowski 2018]; 1000 mM-1 s-1 for veratryl alcohol (pH 7.0, 30°C, mutant A172W/A273T) [Bronikowski 2018]; 1100 mM-1 s-1 for veratryl alcohol (pH 7.0, 30°C, mutant A172W/F259M) [Bronikowski 2018]; 1300 mM-1 s-1 for veratryl alcohol (pH 7.0, 30°C, mutant A172W/K168V) [Bronikowski 2018]; 15800 mM-1 s-1 for Reactive Black 5 (pH 7.0, 30°C, mutant A172W/A269R) [Bronikowski 2018]; 19143 mM-1 s-1 for Reactive Black 5 (pH 7.0, 30°C, mutant A172W/I171V) [Bronikowski 2018]; 21500 mM-1 s-1 for Reactive Black 5 (pH 7.0, 30°C, mutant A172W) [Bronikowski 2018]; 30250 mM-1 s-1 for Reactive Black 5 (pH 7.0, 30°C, mutant A172W/F259M) [Bronikowski 2018]; 32000 mM-1 s-1 for Reactive Black 5 (pH 7.0, 30°C, mutant A172W/A273T) [Bronikowski 2018]; 33400 mM-1 s-1 for Reactive Black 5 (pH 7.0, 30°C, mutant A172W/K168V) [Bronikowski 2018]
Function in Moniliophthora roreri: evolution (maganese peroxidases (MnPs) can be divided into groups of short, long, and extra-long MnPs. The length of long MnPs is 348-361 amino acids, extra-long MnPs are longer than 362 amino acids, and short MnPs are no longer than 348 amino acids. The long and extralong MnPs are characterized by a C-terminal tail that surrounds the main heme access channel, preventing oxidation of low-redox-potential substrates (e.g. ABTS, 2,6-DMP). MrMnP1 is 343 amino acids long and can be categorized as a short MnP) [Bronikowski 2018]; the catalytic tryptophan 172 is considered to be essential for oxidizing substrates with a high redox potential [Bronikowski 2018]
Localisation in Moniliophthora roreri: extracellular [Bronikowski 2018]
Variants in Moniliophthora roreri: A172W (site-directed mutagenesis, the mutant shows decreased stability compared to the wild-type enzyme in Britton Robinson buffer at pH 3-7 for 24 h measured with 2,2'-azino-bis(3-ethylbenzothiazoline-6-sulfonic acid) as a substrate. The mutant shows increased kcat values for all substrates compared to wild-type. The mutant is active with lignin dimers, veratryl alcohol, and the azo dye Reactive Black 5 in contrast to the wild-type enzyme) [Bronikowski 2018]; A172W/A269R (site-directed mutagenesis, the mutant shows decreased stability compared to the wild-type enzyme in Britton Robinson buffer at pH 3-7 for 24 h measured with 2,2'-azino-bis(3-ethylbenzothiazoline-6-sulfonic acid) as a substrate. The mutant does not show altered kcat values for all substrates compared to wild-type. The mutant is active with lignin dimers, veratryl alcohol, and the azo dye Reactive Black 5 in contrast to the wild-type enzyme) [Bronikowski 2018]; A172W/A273T (site-directed mutagenesis, the mutant shows decreased stability compared to the wild-type enzyme in Britton Robinson buffer at pH 3-7 for 24 h measured with 2,2'-azino-bis(3-ethylbenzothiazoline-6-sulfonic acid) as a substrate. The mutant shows increased kcat values for all substrates compared to wild-type. The mutant is active with lignin dimers, veratryl alcohol, and the azo dye Reactive Black 5 in contrast to the wild-type enzyme) [Bronikowski 2018]; A172W/F259M (site-directed mutagenesis, the mutant shows decreased stability compared to the wild-type enzyme in Britton Robinson buffer at pH 3-7 for 24 h measured with 2,2'-azino-bis(3-ethylbenzothiazoline-6-sulfonic acid) as a substrate. The mutant shows increased kcat values for all substrates compared to wild-type. The mutant is active with lignin dimers, veratryl alcohol, and the azo dye Reactive Black 5 in contrast to the wild-type enzyme) [Bronikowski 2018]; A172W/I171V (site-directed mutagenesis, the mutant shows decreased stability compared to the wild-type enzyme in Britton Robinson buffer at pH 3-7 for 24 h measured with 2,2'-azino-bis(3-ethylbenzothiazoline-6-sulfonic acid) as a substrate. The mutant shows increased kcat values for all substrates compared to wild-type. The mutant is active with lignin dimers, veratryl alcohol, and the azo dye Reactive Black 5 in contrast to the wild-type enzyme) [Bronikowski 2018]; A172W/K168V (site-directed mutagenesis, the mutant shows increased stability compared to the wild-type enzyme in Britton Robinson buffer at pH 3-7 for 24 h measured with 2,2'-azino-bis(3-ethylbenzothiazoline-6-sulfonic acid) as a substrate. The mutant shows increased kcat values for all substrates compared to wild-type. The mutant is active with lignin dimers, veratryl alcohol, and the azo dye Reactive Black 5 in contrast to the wild-type enzyme) [Bronikowski 2018]
Variants in Moniliophthora roreri: to extend the substrate spectrum of MrMnP1, catalytic tryptophan 172 is introduced at the enzyme surface. Properties of Moniliophthora roreri MrMnP1 manganese peroxidase enzyme are shifted towards those of a versatile peroxidase, comparison with the versatile peroxidase from Pleurotus eryngii (UniProt ID Q9UR19). The resulting mutants demonstrate additional activities towards high-redox-potential substrates, such as lignin dimers, veratryl alcohol, and the azo dye Reactive Black 5. The phenolic and non-phenolic lignin dimers guaiacylglycerol-beta-guaiacyl ether (Ge) and veratrylglycerol-beta-guaiacyl ether (Ve) are tested as substrates at pH 3.0-5.0. The phenolic lignin dimer Ge is barely oxidized by the wild-type enzyme (2% conversion), but after introduction of the A172W mutation around 33% can be degraded at pH 3.0 and pH 4.0, and around 15% at pH 5.0. All additional mutations (except for A269R) further increased the activity towards guaiacylglycerol-beta-guaiacyl ether at pH 3.0 and pH 4.0, with the A172W/K168V mutant showing the highest conversion of up to 56% at pH 3.0. The more recalcitrant non-phenolic lignin dimer veratrylglycerol-beta-guaiacyl ether is oxidized only by the mutants, but not by the wild-type enzyme. The activity of the mutants is more similar to the substrate specificity of EC 1.11.1.14. The wild-type enzyme and the mutants are active with dyes: crystal violet, methyl orange, alizarin red S, Indigo carmine, and remazol brilliant blue R, except for the poor activity of the wild-type enzyme with alizarin red S, overview. The mutants showed similar tendencies, decolorization at pH 3.0 is stronger than that with wild-type enzyme [Bronikowski 2018]
pH optimum in Moniliophthora roreri: 3 [Bronikowski 2018]
pH range in Moniliophthora roreri: 3-8 (the highest activity of all enzymes with all tested substrates is at pH 3, except for the WT with 2,6-DMP as a substrate, for which the activity is almost twice as high at pH 8 than that at pH 3. Although the activity of the mutants towards ABTS drops to 5-10% at pH 5 and higher, the residual activities of the mutants towards Reactive Black 5 and veratryl alcohol drops less at higher pH values (20-40% residual activity at pH 5). For 2,6-dimethoxyphenol as a substrate, the activities of MrMnP1 and mutants are lowest at pH 6, but increase at pH 7 and pH 8. The activity at high pH values is transient, presumably due to Ca2+ loss and inactivation of the enzyme. Autoxidation of 2,6-DMP in Britton Robinson buffer at pH 8 in the presence of H2O2 is not detected) [Bronikowski 2018]
Temperature optimum in Moniliophthora roreri: 22 °C (assay at room temperature) [Bronikowski 2018]

References:
[Popp 1991] Popp, J.L.; Kirk, T.K. Oxidation of methoxybenzenes by manganese peroxidase and by Mn3+ (1991), Arch. Biochem. Biophys., 288, 145-148.
[Forrester 1990] Forrester, I.T.; Grabski, A.C.; Mishra, C.; Kelley, B.D.; Strickland, W.N.; Leatham, G.F.; Burgess, R.R. Characteristics and N-terminal amino acid sequence of a manganese peroxidase purified from Lentinula edodes cultures grown on a commercial wood substrate (1990), Appl. Microbiol. Biotechnol., 33, 359-365.
[Youngs 2001] Youngs, L.D.; Gold, M.H. Heterologous expression of a thermostable manganese peroxidase from Dichomitus squalens in Phanerochaete chrysosporium (2001), Arch. Biochem. Biophys., 385, 348-356.
[Makkar 2001] Makkar, R.S.; Tsuneda, A.; Tokuyasu, K.; Mori, Y Lentinula edodes produces a multicomponent protein complex containing manganese (II)-dependent peroxidase, laccase and beta-glucosidase (2001), FEMS Microbiol. Lett., 200, 175-179.
[Perie 1996] Perie, F.H.; Sheng, D.; Gold, M.H. Purification and characterization of two manganese peroxidase isoenzymes from the white-rot basidiomycete Dichomitus squalens (1996), Biochim. Biophys. Acta, 1297, 139-148.
[Hofrichter 2002] Hofrichter, M. Review: Lignin conversion by manganese peroxidase (MnP) (2002), Enzyme Microb. Technol., 30, 454-466.
[Silva 2008] Silva, E.; Martins, S.; Milagres, A. Extraction of manganese peroxidase produced by Lentinula edodes (2008), Biores. Technol., 99, 2471-2475.
[Sato 2009] Sato, S.; Ohashi, Y.; Kojima, M.; Watanabe, T.; Honda, Y.; Watanabe, T. Degradation of sulfide linkages between isoprenes by lipid peroxidation catalyzed by manganese peroxidase (2009), Chemosphere, 77, 798-804.
[Susla 2008] Susla, M.; Novotny, C.; Erbanova, P.; Svobodova, K. Implication of Dichomitus squalens manganese-dependent peroxidase in dye decolorization and cooperation of the enzyme with laccase (2008), Folia Microbiol. (Praha), 53, 479-485.
[Alvarez 2009] Alvarez, J.M.; Canessa, P.; Mancilla, R.A.; Polanco, R.; Santibanez, P.A.; Vicuna, R. Expression of genes encoding laccase and manganese-dependent peroxidase in the fungus Ceriporiopsis subvermispora is mediated by an ACE1-like copper-fist transcription factor (2009), Fungal Genet. Biol., 46, 104-111.
[Sakamoto 2009] Sakamoto, Y.; Nakade, K.; Nagai, M.; Uchimiya, H.; Sato, T. Cloning of Lentinula edodes lemnp2, a manganese peroxidase that is secreted abundantly in sawdust medium (2009), Mycoscience, 50, 116-122.
[Fernandez-Fueyo 2014] Fernandez-Fueyo, E.; Ruiz-Duenas, F.J.; Martinez, A.T. Engineering a fungal peroxidase that degrades lignin at very acidic pH (2014), Biotechnol. Biofuels, 7, 114 .
[Bronikowski 2018] Bronikowski, A.; Koschorreck, K.; Urlacher, V.B. Redesign of a new manganese peroxidase highly expressed in Pichia pastoris towards a lignin-degrading versatile peroxidase (2018), ChemBioChem, 19, 2481-2489 .
[Lin 2018] Lin, M.I.; Nagata, T.; Katahira, M. High yield production of fungal manganese peroxidases by E. coli through soluble expression, and examination of the activities (2018), Protein Expr. Purif., 145, 45-52 .
[Chowdhary 2019] Chowdhary, P.; Shukla, G.; Raj, G.; Ferreira, L.; Bharagava, R. Microbial manganese peroxidase a ligninolytic enzyme and its ample opportunities in research (2019), SN Appl. Sci., 1, 45 .